Iron-sulfur cluster biosynthesis in Shigella flexneri

Class: Cofactor biosynthesis

Member: Cysteine desulfurase IscS, gene iscS (SF2577), UniProt P0A6C0, EC 2.8.1.7
  (sulfur carrier)-H + L-cysteine = (sulfur carrier)-SH + L-alanine [RHEA:43892]
  Cofactors: pyridoxal 5'-phosphate
  Location: Cytoplasm
  Evidence for the pathway: by sequence model
Member: Cysteine desulfuration protein SufE, gene sufE (SF1707.1), UniProt Q7C1E6
  Location: Cytoplasm
  Function: Participates in cysteine desulfuration mediated by SufS. Cysteine desulfuration mobilizes sulfur from L-cysteine to yield L-alanine and constitutes an essential step in sulfur metabolism for biosynthesis of a variety of sulfur-containing biomolecules. Functions as a sulfur acceptor for SufS, by mediating the direct transfer of the sulfur atom from the S-sulfanylcysteine of SufS, an intermediate product of cysteine desulfuration process.
  Evidence for the pathway: by sequence model
Member: Cysteine desulfurase, gene sufS (SF1709.1), UniProt Q7UAH4, EC 2.8.1.7, 4.4.1.16
  (sulfur carrier)-H + L-cysteine = (sulfur carrier)-SH + L-alanine [RHEA:43892]
  L-selenocysteine + AH2 = hydrogenselenide + L-alanine + A + H(+) [RHEA:11632]
  Cofactors: pyridoxal 5'-phosphate
  Location: Cytoplasm
  Function: Cysteine desulfurases mobilize the sulfur from L-cysteine to yield L-alanine, an essential step in sulfur metabolism for biosynthesis of a variety of sulfur-containing biomolecules. Component of the suf operon, which is activated and required under specific conditions such as oxidative stress and iron limitation. Acts as a potent selenocysteine lyase in vitro, that mobilizes selenium from L-selenocysteine. Selenocysteine lyase activity is however unsure in vivo (By similarity).
